Text mining of the figure suggests these Homo sapiens genes: FADD

Caption: Proposed metabolic pathways for PHA biosynthesis in recombinant E. coli strain from fatty acid through β-oxidation pathway. Enoyl-CoA hydratase, epimerase and 3-ketoacyl-CoA or ACP reductase have been employed to supply PHA precursors. The following letters in parentheses represent the indicated enzymes: A, enzymes that have not been elucidated in E. coli; B, amplified enzymes to supply PHA precursors FabG (, , ), RhlG (), and PhaJ (, , , ); C, enzymes that are activated when the FadB is inactivated − YfcX (), MaoC (this study); X, enzymes that should be inactivated to supply PHA precursors from fatty acid (, , , , , ).
Paper: Identification and Characterization of a New Enoyl Coenzyme A Hydratase Involved in Biosynthesis of Medium-Chain-Length Polyhydroxyalkanoates in Recombinant Escherichia coli. Si Jae Park, et al. J Bacteriol. 2003 Sep;185(18):5391-5397. PMC193764, F3
Pathway figure: Proposed metabolic pathways for PHA biosynthesis in recombinant E
